Pathway figure: Mechanistic diagram of how extracellular vesicles of Lactobacillus plantarum (LPEVs) regulate lipid metabolism pathways in high‐fat diet‐induced obese mice
Paper: Effect of Lactobacillus plantarum Extracellular Vesicles on Lipid Metabolism in Mice Fed a High‐Fat Diet. Shan‐Shan Xu, et al. Mol Nutr Food Res. 2025 Aug 06;69(21). PMC12581756, F9
Automatic matches of the figure's words to Homo sapiens gene names (unchecked): TLR4, MYD88, CPT1A, FAS
Automatic matches of the figure's words to Mus musculus gene names (unchecked): Myd88, Acc, Cpt1a, Fas, Scd1

Caption: Mechanistic diagram of how extracellular vesicles of Lactobacillus plantarum (LPEVs) regulate lipid metabolism pathways in high‐fat diet‐induced obese mice. (By Figdraw)
